Heat shock protein HSP 90-alpha (gene HSP90AA1, UniProt A5A6K9, HMDBP13820)

Organism: Pan troglodytes
Specific function: Molecular chaperone that promotes the maturation, structural maintenance and proper regulation of specific target proteins involved for instance in cell cycle control and signal transduction. Undergoes a functional cycle that is linked to its ATPase activity which is essential for its chaperone activity. This cycle probably induces conformational changes in the client proteins, thereby causing their activation. Interacts dynamically with various co-chaperones that modulate its substrate recognition, ATPase cycle and chaperone function. Engages with a range of client protein classes via its interaction with various co-chaperone proteins or complexes, that act as adapters, simultaneously able to interact with the specific client and the central chaperone itself. Recruitment of ATP and co-chaperone followed by client protein forms a functional chaperone. After the completion of the chaperoning process, properly folded client protein and co-chaperone leave HSP90 in an ADP-bound partially open conformation and finally, ADP is released from HSP90 which acquires an open conformation for the next cycle. Apart from its chaperone activity, it also plays a role in the regulation of the transcription machinery. HSP90 and its co-chaperones modulate transcription at least at three different levels. In the first place, they alter the steady-state levels of certain transcription factors in response to various physiological cues. Second, they modulate the activity of certain epigenetic modifiers, such as histone deacetylases or DNA methyl transferases, and thereby respond to the change in the environment. Third, they participate in the eviction of histones from the promoter region of certain genes and thereby turn on gene expression. Binds bacterial lipopolysaccharide (LPS) and mediates LPS-induced inflammatory response, including TNF secretion by monocytes.
Domains: HATPase_c (PF02518), HSP90 (PF00183)

Associated metabolites
Lipopolysaccharide

Pathways
Antigen processing and presentation (map04612); Chemical carcinogenesis - receptor activation (map05207); Estrogen signaling pathway (map04915); Fluid shear stress and atherosclerosis (map05418); IL-17 signaling pathway (map04657); Lipid and atherosclerosis (map05417); Necroptosis (map04217); NOD-like receptor signaling pathway (map04621); PI3K-Akt signaling pathway (map04151); Progesterone-mediated oocyte maturation (map04914); Prostate cancer (map05215); Protein processing in endoplasmic reticulum (map04141); Salmonella infection (map05132); Th17 cell differentiation (map04659)

Gene Ontology
Biological process: cellular response to heat; protein stabilization; response to heat; response to antibiotic; response to cold; protein folding
Cellular component: cytoplasm; plasma membrane; nucleus; perinuclear region of cytoplasm; neuronal cell body; melanosome; protein-containing complex; myelin sheath; cytosol
Molecular function: disordered domain specific binding; unfolded protein binding; ATP binding; ATPase activity

References
PMID 17574350